Pathway figure: The functional mechanism of the HCC risk-associated enhancer variant rs73613962 in the intronic region of PRMT7
Paper: An enhancer variant at 16q22.1 predisposes to hepatocellular carcinoma via regulating PRMT7 expression. Ting Shen, et al. Nat Commun. 2022;13:1232. PMC8907293, F7
Automatic matches of the figure's words to Homo sapiens gene names (unchecked): PRMT7, TP53, TP63, TP73, HNF4A, HNF1A, APP, AAAS, AAA1, CTAA1, LNPEP, SERPINB6, HACD1, CAP1, SORBS1, BRD4, CAP2, SMC3

Caption: The region containing the HCC susceptibility locus rs73613962 inside the intronic region of PRMT7 is identified as an enhancer that can regulate PRMT7 expression through the interaction with its promoter. Transcription factor HNF4A prefers to bind to the risk allele G over the non-risk allele T, which leads to the upregulated expression of PRMT7. Under this condition, the H4R3me2s modification on the promoter region of the genes in the p53 signaling pathway is elevated; thereby, the RNA and protein level is reduced. As a result, cells are induced to have enhanced malignant phenotypes, with higher proliferation rate and migration and invasion abilities.
